Complex: SCF E3 ubiquitin ligase complex, FBXL22 variant
Organism: Homo sapiens
Complex Portal accession: CPX-2489
Also called: SCF-FBXL22 complex; CRL1-FBXL22 complex
Assembly: Heterotetramer

E3 ubiquitin ligase which catalyzes the transfer of ubiquitin from an E2 enzyme to a substrate bound to a substrate receptor by promoting the formation of an isopeptide bond between the Ub carboxy-terminus and specific lysine side chains on the substrate. SCF-FBXL22 target proteins include ACTN2 (P35609) and FLNC (Q14315) suggesting a role in sacomeric muscle contraction and sarcomeric structure

Properties: The cullin protein (CUL1) acts as an assembly factor that provides a scaffold for assembly of a RING box-domain protein (RBX1), the adaptor protein (SKP1) and a substrate receptor. CUL1 consists of an N-terminal helical region that adopts a long stalk-like structure and binds the SKP1-F box protein, and a C-terminal globular domain that binds RBX1. CUL1 binds the SKP1-F box protein complex through the N-terminal portion of its first cullin repeat interacting with both SKP1 and the F-box motif

Gene Ontology: SCF ubiquitin ligase complex (GO:0019005); SCF-dependent proteasomal ubiquitin-dependent protein catabolic process (GO:0031146); ubiquitin binding (GO:0043130); ubiquitin protein ligase activity (GO:0061630)

Components:
- RBX1 (E3 ubiquitin-protein ligase RBX1, UniProt P62877), 1 copy
- SKP1 (S-phase kinase-associated protein 1, UniProt P63208), 1 copy
- CUL1 (Cullin-1, UniProt Q13616), 1 copy
- FBXL22 (F-box and leucine-rich protein 22, UniProt Q6P050), 1 copy

EC: 2.3.2.27
PDB structures: 1LDJ
Evidence: biological system reconstruction evidence based on paralogy evidence used in manual assertion (ECO:0005546)
References: PMID 22972877, PMID 11961546, PMID 15520277, PMID 33234069, PMID 34445249